A drug

Properties
- Formula: C56H71N9O23S
- Exact mass: 1269.4384
- Mol weight: 1270.28

Efficacy
- Antifungal, Cell wall biosynthesis inhibitor

Targets
- beta-1,3-glucan synthase

Pathways of the targets
- Starch and sucrose metabolism (ko00500)

The drug described above: Micafungin (INN)
KEGG drug D08218

Classification
- Anatomical Therapeutic Chemical (ATC) classification > J ANTIINFECTIVES FOR SYSTEMIC USE > J02 ANTIMYCOTICS FOR SYSTEMIC USE > J02A ANTIMYCOTICS FOR SYSTEMIC USE > J02AX Other antimycotics for systemic use > J02AX05 Micafungin
- Antimicrobials > Antifungals > Cell membrane function inhibitor > Echinocandin

Comment
- Echinocandins
- ATC code: J02AX05
- Chemical structure group: DG00637
- Product (DG00637): D02465<JP/US> D11010<JP>

Cross-references
- CAS: 235114-32-6
- PubChem: 96024906
- LigandBox: D08218
